# chi-miR-30b-5p

Organism: Capra hircus
Source: miRTarBase
Content: experimentally tested microRNA to target interactions; genes are those of the organism named

Repressed targets with strong evidence (1):
- CAMK2D (calcium/calmodulin dependent protein kinase II delta): Luciferase reporter assay, Western blotting, qRT-PCR (site UCCUUCCUAUACAUUGUUUACA); PMID 32586272
